# hercynine,gamma-L-glutamyl-L-cysteine:oxygen oxidoreductase [gamma-L-glutamyl-S-(hercyn-2-yl)-L-cysteine S-oxide-forming]
KEGG reaction R11013

## Equation
Hercynine + gamma-L-Glutamyl-L-cysteine + Oxygen <=> gamma-L-Glutamyl-S-(hercyn-2-yl)-L-cysteine S-oxide + H2O

## Compounds
  H2O (C00001, H2O)
  Oxygen (C00007, O2)
  gamma-L-Glutamyl-L-cysteine (C00669, C8H14N2O5S)
  Hercynine (C05575, C9H16N3O2)
  gamma-L-Glutamyl-S-(hercyn-2-yl)-L-cysteine S-oxide (C20995, C17H28N5O8S)

## Substrate-product pairs
  Hercynine / gamma-L-Glutamyl-S-(hercyn-2-yl)-L-cysteine S-oxide (RC03323)
  gamma-L-Glutamyl-L-cysteine / gamma-L-Glutamyl-S-(hercyn-2-yl)-L-cysteine S-oxide (RC03324)

## Pathways
  Histidine metabolism (map00340)
  Metabolic pathways (map01100)
  Biosynthesis of secondary metabolites (map01110)

## Modules
  Ergothioneine biosynthesis, bacteria, histidine => ergothioneine (M01062)

## Enzymes
  gamma-glutamyl hercynylcysteine S-oxide synthase (EC 1.14.99.50)

## Orthologs
  gamma-glutamyl hercynylcysteine S-oxide synthase (egtB, K18912)

## Cross-references
  RHEA: 42675
